Function and Regulatory Mechanisms of the RIG-I Signaling Pathway in Lung Cancer (By figdraw)
Potential role of lactylation in intrinsic immune pathways in lung cancer. Mengdie Huang, et al. Front Pharmacol. 2025;16(NA). PMC11955616, F4

Function and Regulatory Mechanisms of the RIG-I Signaling Pathway in Lung Cancer (By figdraw). Retinoic acid-inducible gene I (RIG-I) and its homolog MDA5 recognize viral RNA or endogenous abnormal RNA,Upon activation, MAVS phosphorylates interferon regulatory factors IRF3/IRF7 and nuclear factor κB (NF-κB) through TBK1 (TANK-binding kinase 1) and the IKK (IκB kinase) complex, respectively. Once phosphorylated, IRF3/7 translocates into the nucleus to induce the transcription of type I interferons (IFN-α/β), while NF-κB promotes the release of pro-inflammatory cytokines. In lung cancer, abnormal regulation of this pathway is closely associated with tumor malignancy and the response to immunotherapy. Specifically, circNDUFB2 can act as a ligand for RIG-I, activating the RIG-I-MAVS signaling axis, enhancing immune cell infiltration, and exerting anti-tumor effects

Possible Homo sapiens genes, matched automatically to the figure's text: MAVS, TBK1, IRF3, IRF7
